Disease: Achondrogenesis type II
KEGG disease H02066
Also called: Achondrogenesis, Langer-Saldino type
Category: Congenital malformation

Achondrogenesis Type II (ACG2) is a lethal skeletal disorder caused by dominant mutations in the type II collagen gene (COL2A1). ACG2 is the most severe of the phenotypic spectrum of COL2A1 mutations.

Genes
  COL2A1 (collagen type II alpha 1 chain)

Pathways
  PI3K-Akt signaling pathway (hsa04151)
  Focal adhesion (hsa04510)
  ECM-receptor interaction (hsa04512)

Parent group
  Type II collagenopathies

Classification
  Human diseases in ICD-11 classification > 20 Developmental anomalies > Multiple developmental anomalies or syndromes > LD24  Syndromes with skeletal anomalies as a major feature

Cross-references
  ICD-11: LD24.50
  MeSH: C536017
  OMIM: 200610

References
  Faivre L et al. Recurrence of achondrogenesis type II within the same family: evidence for germline mosaicism. Am J Med Genet A 126A:308-12 (2004) doi:10.1002/ajmg.a.20597
  Forzano F et al. A familial case of achondrogenesis type II caused by a dominant COL2A1 mutation and "patchy" expression in the mosaic father. Am J Med Genet A 143A:2815-20 (2007) doi:10.1002/ajmg.a.32047
